Relations of Homo sapiens ammonia in HumanCyc, through Pathway Commons
The pairs below are inferred automatically from reactions and complexes. Any citations are for those, not for the pair itself.

ammonia is produced from L-phenylalanine zwitterion [PMID 17356132].
ammonia is used to produce CTP(4-); L-asparagine zwitterion; adenosine 5'-monophosphate(2-); ammonium; carbamate; carbamoyl phosphate(2-); guanosine 5'-monophosphate(2-).
ammonia reacts with 5'-xanthylate(2-); L-aspartate(1-); UTP(4-); carboxyphosphate(2-); hydrogencarbonate.